MNXR111953: aldehyde:oxygen oxidoreductase

Reaction: H(+) + N-methyl-6-pyridone-3-carboxamide + H2O2 = 1-methylnicotinamide + O2 + H2O
Mass and charge balanced.
Compounds:
- H(+) (MNXM1; mnx:PROTON), H, charge 1, SMILES [H+]
- N-methyl-6-pyridone-3-carboxamide (MNXM63843; chebi:27410), C7H8N2O2, charge 0, SMILES CN1C=C(C(N)=O)C=CC1=O
- H2O2 (MNXM732620; chebi:16240), H2O2, charge 0, SMILES [H]OO[H]
- 1-methylnicotinamide (MNXM2172; chebi:16797), C7H9N2O, charge 1, SMILES C[N+]1=CC=CC(C(N)=O)=C1
- O2 (MNXM735438; chebi:15379), O2, charge 0, SMILES O=O
- H2O (WATER; mnx:WATER), H2O, charge 0, SMILES [H]O[H]
EC numbers: 1.2.3.1 (aldehyde oxidase)

The same reaction in each source database:
- KEGG R08408 (aldehyde:oxygen oxidoreductase): 1-Methylnicotinamide + Oxygen + H2O <=> N1-Methyl-2-pyridone-5-carboxamide + Hydrogen peroxide + H+
- ModelSEED rxn11917 (Aldehyde:oxygen oxidoreductase; R08408): H2O + O2 + 1-Methylnicotinamide = H2O2 + H+ + N'-Methyl-2-pyridone-5-carboxamide
- VMH HMR_7678: Water + O2 + 1-methylnicotinamide => Hydrogen peroxide + h + N1-Methyl-2-Pyridone-5-Carboxamide
